# CBL-EGFR-VAV2 complex

Organism: Homo sapiens
Source: CORUM
Cell line: MCF-10A cells
Purification: coimmunoprecipitation
Reference: PMID 20940296

Subunits (3):
- CBL (Cbl proto-oncogene): E3 ubiquitin-protein ligase CBL
- VAV2 (vav guanine nucleotide exchange factor 2): Guanine nucleotide exchange factor VAV2
- EGFR (epidermal growth factor receptor): Epidermal growth factor receptor

Functions: signal transduction; protein ubiquitination; adherens junction maintenance
